Enolase (gene ENO, UniProt Q8IJN7, HMDBP13317); also called 2-phospho-D-glycerate hydro-lyase, 2-phosphoglycerate dehydratase

Organism: Plasmodium falciparum 3D7
EC: 4.2.1.11
Domains: Enolase_C (PF00113), Enolase_N (PF03952)

Pathways:
Biosynthesis of amino acids (map01230); Biosynthesis of secondary metabolites (map01110); Carbon metabolism (map01200); glycolysis; Glycolysis / Gluconeogenesis (map00010); RNA degradation (map03018)

Gene Ontology:
Biological process: glycolysis; activation of immune response; regulation of vacuole fusion, non-autophagic; autophagosome assembly; transcription, DNA-dependent
Cellular component: cell surface; cytoskeleton; phosphopyruvate hydratase complex; nucleus; food vacuole; plasma membrane; cytoplasm
Molecular function: phosphopyruvate hydratase activity; magnesium ion binding

References:
PMID 12368864